Pathway figure: Bioactive probe of the oxidative pentose phosphate cycle: novel strategy to reverse radioresistance in glucose deprived human colon cancer cells
Paper: A bioactive probe of the oxidative pentose phosphate cycle: novel strategy to reverse radioresistance in glucose deprived human colon cancer cells. Jie Li, et al. Toxicol In Vitro. ;27(1):367-377. PMC3513504, F10

Caption: The ability of HEDS to interfere with thiol redox homeostasis and elicit loss of protein function and cell death occurs in glucose-deprived cells where HEDS detoxification is inefficient (Pathways 1–6). (A.) HEDS effect on non-protein thiols (NPSH). Bioreductive/detoxification pathways are similarly active in cells receiving adequate glucose independent of p53 status. HEDS may react spontaneously with GSH or in a reaction catalyzed by glutathione-S-transferase (GST) may produce non protein disulfides (RSSR including GSSG and/or mixed disulfide (MESSG) of glutathione (GSH)) and mercaptoethanol (ME) (Pathway 1). MESSG, if produced, may also react with GSH to produce ME and oxidized GSH (GSSG) through the catalytic action of glutaredoxin (GRX) (Pathway 2). In contrast, glucose-deprived cells convert HEDS into ME with poor efficiency, demonstrating that reductants needed to detoxify HEDS require intracellular glucose (Pathway 3). GSH loss in glucose-depleted cells is likely caused by reduced activity of the oxidative pentose phosphate cycle, a crucial factor in GSH homeostasis by recycling oxidized GSSG back to GSH via glutathione reductase (GRase) and NADPH (Pathway 4). (B). HEDS effect on protein thiols. HEDS, GSSG and/or HEDS-glutathione mixed disulfide (MESSG) produced by HEDS can react with protein thiols (PSH). Oxidation of PSH and loss of Ku function in glucose-depleted cells argues that oxidative pentose phosphate cycle (Pathways 3 and 4) is a crucial pathway for repair of oxidized protein thiols, either through the action of thioredoxin reductase (TRase)/thioredoxin (TRx)/NADPH (Pathway 5) or glutaredoxin (GRx) and GSH (Pathway 6).
